One subsystem of OptFlux repository model iCyj826, a genome-scale metabolic model of an organism that the file does not name: 15 reactions and 14 genes.
The model file names no subsystems; reactions are grouped by the subsystem or pathway that their identifiers have in BiGG, VMH, KEGG or MetaCyc, so a group may be only a fragment of its pathway.

- H2O + S-Adenosyl-homocysteine => Homocysteine + Adenosine in the cytosol. S-Adenosyl-L-homocysteine hydrolase (EC 3.3.1.1), encoded by Cyan7822_3312.
- Homocysteine + 5-Methyltetrahydrofolate => H+ + L-Methionine + Tetrahydrofolate in the cytosol. 5-Methyltetrahydrofolate:L-homocysteine S-methyltransferase (EC 2.1.1.13), encoded by Cyan7822_0786.
- H2O + ATP + L-Methionine => PPi + Phosphate + S-Adenosyl-L-methionine in the cytosol. ATP:L-methione S-adenosyltransferase (EC 2.5.1.6), encoded by Cyan7822_1269.
- H+ + S-Adenosyl-L-methionine => CO2 + S-Adenosylmethioninamine in the cytosol. S-Adenosyl-L-methionine carboxy-lyase (EC 4.1.1.50), encoded by Cyan7822_0121.
- S-Adenosylmethioninamine + Spermidine => H+ + 5-Methylthioadenosine + Spermine in the cytosol. S-Adenosylmethioninamine:putrescine 3-aminopropyltransferase (EC 2.5.1.16), encoded by Cyan7822_4834.
- Phosphate + 5-Methylthioadenosine => Adenine + methylthioribose-1-phosphate in the cytosol. 5'-Methylthioadenosine:orthophosphate (EC 2.4.2.28), encoded by Cyan7822_4881.
- methylthioribose-1-phosphate <=> methylthioribulose-1-phosphate in the cytosol. 5-Methylthio-5-deoxy-D-ribose-1-phosphate ketol-isomerase (EC 5.3.1.23), encoded by Cyan7822_4142.
- methylthioribulose-1-phosphate => H2O + 2,3-diketo5-methylthio-1-phosphopentane in the cytosol. S-Methyl-5-thio-D-ribulose-1-phosphate hydro-lyase (EC 4.2.1.109), encoded by Cyan7822_3766.
- S-Adenosylmethioninamine + Putrescine => H+ + 5-Methylthioadenosine + Spermidine in the cytosol. S-Adenosylmethioninamine:putrescine 3-aminopropyltransferase (EC 2.5.1.16), encoded by Cyan7822_4834.
- H2O + N-Formyl-L-methionine => L-Methionine + Formate in the cytosol. N-Formyl-L-methionine amidohydrolase (EC 3.5.1.31), encoded by Cyan7822_0655.
- Acetyl-CoA + L-Serine <=> CoA + O-Acetyl-L-serine in the cytosol. serine O-acetyltransferase (EC 2.3.1.30), encoded by Cyan7822_5066 or Cyan7822_3670.
- H2S + O-Acetyl-L-serine => H+ + Acetate + L-Cysteine in the cytosol. O3-Acetyl-L-serine acetate-lyase (adding hydrogen sulfide) (EC 2.5.1.47), encoded by Cyan7822_4177 or Cyan7822_5337.
- O2 + 1,2-dihydroxy-3-keto-5-methylthiopentene => H+ + Formate + 4-methylthio 2-oxobutyrate in the cytosol. 1,2-dihydroxy-5-(methylthio)pent-1-en-3-one:oxygen oxidoreductase (EC 1.13.11.54), encoded by Cyan7822_1594.
- Acetyl-CoA + L-Homoserine <=> CoA + O-Acetyl-L-homoserine in the cytosol. Acetyl-CoA:L-homoserine O-acetyltransferase (EC 2.3.1.31), no gene assigned.
- H2S + O-Acetyl-L-homoserine => H+ + Acetate + Homocysteine in the cytosol. O-Acetyl-L-homoserine acetate-lyase (adding methanethiol) (EC 2.5.1.47), encoded by Cyan7822_4177 or Cyan7822_5337.

Subsystem: Cysteine and methionine metabolism